Organism: Halalkalibacterium halodurans (strain ATCC BAA-125 / DSM 18197 / FERM 7344 / JCM 9153 / C-125) (Bacillus halodurans)

Sub-pathway: L-seryl-tRNA(Sec) from L-serine and tRNA(Sec)
Step 1 of 1: Serine--tRNA ligase, gene serS (BH0024), UniProt Q9KGN4, EC 6.1.1.11
  tRNA(Ser) + L-serine + ATP = L-seryl-tRNA(Ser) + AMP + diphosphate + H(+) [RHEA:12292]
  tRNA(Sec) + L-serine + ATP = L-seryl-tRNA(Sec) + AMP + diphosphate + H(+) [RHEA:42580]
  Location: Cytoplasm
  Evidence for the pathway: by sequence model

Pathway: selenocysteinyl-tRNA(Sec) biosynthesis (aminoacyl-trna biosynthesis) in Halalkalibacterium halodurans (strain ATCC BAA-125 / DSM 18197 / FERM 7344 / JCM 9153 / C-125) (Bacillus halodurans).
